Organism: Drosophila melanogaster

Receptors in cell-cell communication lists:
1. dpr1: listed by FlyPhoneDB2; other; high rank; annotation
2. dpr2: listed by FlyPhoneDB2; other; high rank; annotation
3. dpr3: listed by FlyPhoneDB2; other; high rank; annotation
4. dpr4: listed by FlyPhoneDB2; other; high rank; annotation
5. dpr5: listed by FlyPhoneDB2; other; high rank; annotation
6. dpr7: listed by FlyPhoneDB2; other; high rank; annotation

Ligand: DIP-iota